A biochemical reaction

## Equation
GDP-mannose <=> GDP-4-dehydro-6-deoxy-D-mannose + H2O

## Compounds
  H2O (C00001, H2O)
  GDP-mannose (C00096, C16H25N5O16P2)
  GDP-4-dehydro-6-deoxy-D-mannose (C01222, C16H23N5O15P2)

## Substrate-product pairs
  GDP-mannose / GDP-4-dehydro-6-deoxy-D-mannose (RC00402)

## Pathways
  Fructose and mannose metabolism (map00051)
  Biosynthesis of various nucleotide sugars (map00541)
  Metabolic pathways (map01100)
  Biosynthesis of nucleotide sugars (map01250)

## Modules
  GDP-D-Rha4N biosynthesis, Fru-6P => GDP-D-Rha4N (M01006)
  GDP-L-Fuc biosynthesis, GDP-Man => GDP-L-Fuc (M01016)
  GDP-L-Col biosynthesis, GDP-Man => GDP-L-Col (M01017)
  GDP-D-Rha biosynthesis, GDP-Man => GDP-D-Rha (M01018)
  GDP-6-deoxy-Tal biosynthesis, GDP-Man => GDP-6-deoxy-Tal (M01019)
  GDP-D-Rha4NAc biosynthesis, GDP-Man => GDP-D-Rha4N => GDP-D-Rha4NAc (M01020)
  GDP-D-Rha4NFormyl biosynthesis, GDP-Man => GDP-D-Rha4N => GDP-D-Rha4NFormyl (M01034)

The reaction described above: GDP-alpha-D-mannose 4,6-hydro-lyase (GDP-4-dehydro-alpha-D-rhamnose-forming)
KEGG reaction R00888
Also called: GDP-mannose 4,6-hydro-lyase (GDP-4-dehydro-6-deoxy-D-mannose-forming)

## Enzymes
  GDP-mannose 4,6-dehydratase (EC 4.2.1.47)

## Orthologs
  GDPmannose 4,6-dehydratase (gmd, GMDS, K01711): human GMDS; Arabidopsis MUR1, GMD1; E. coli gmd

## Cross-references
  RHEA: 23823
